Protein-with-NXTN-motif (cpd27983) in ModelSEED biochemistry

MetaCyc Protein-with-NXTN-motif

Consumed in:
- CPD-12106 + Protein-with-NXTN-motif <=> Glycine + CPD-12109 (rxn21437, EC 3.4.22.71)
- H2O + CPD-12106 + Protein-with-NXTN-motif <=> CPD-12109 + Protein-With-N-Terminal-Asn (rxn42861, EC 3.4.22.71)